One subsystem of iECUMN_1333, a genome-scale metabolic model of Escherichia coli UMN026: 7 reactions.

Boundary reactions, cytosol, leaves the system: P-Cresol; 5'-deoxyribose; Aminoacetaldehyde; S-Adenosyl-4-methylthio-2-oxobutanoate; (2R,4S)-2-methyl-2,3,3,4-tetrahydroxytetrahydrofuran; Oxamate.

Boundary reactions, periplasm, leaves the system: 2 3 2'3' Tetrakis beta hydroxymyristoyl D glucosaminyl 1 6 beta D glucosamine 1 4' bisphosphate.

Subsystem: Intracellular demand